Organism: Homo sapiens
Modification: polyubiquitination

Substrates and sites (the sources may list a subunit or partner of the modifying enzyme):
POLL: Lys27 [SIGNOR; PMID 22203964]; Lys273 [SIGNOR; PMID 22203964]

Enzyme: HUWE1
Protein name: E3 ubiquitin-protein ligase HUWE1